ham (ZFIN:ZDB-GENE-070117-2107)
Organism: Danio rerio
Type: Gene Ontology causal activity model

Annotated activities:
- ZDB-GENE-070117-2107 acts causally upstream of or within pectoral fin development [mutant phenotype: PMID 9007245]
- ZDB-GENE-070117-2107 acts causally upstream of or within chondrocyte differentiation [mutant phenotype: PMID 9007254]